RHEA:73847: sterol 27-beta-glucosyltransferase

Enzyme classification: EC 2.4.1.385, sterol 27-beta-glucosyltransferase
Equation: 17alpha-hydroxywithaferin A + UDP-alpha-D-glucose = 17alpha-sitoindoside IX + UDP + H(+)
Left side:
- 17alpha-hydroxywithaferin A [17α-hydroxywithaferin A]: CHEBI:193027; formula C28H38O7, charge 0; SMILES CC1=C(CO)C(=O)O[C@@H]([C@@H](C)[C@@]2(O)CC[C@H]3[C@@H]4C[C@H]5O[C@]56[C@@H](O)C=CC(=O)[C@]6(C)[C@H]4CC[C@@]32C)C1
- UDP-alpha-D-glucose [UDP-α-D-glucose(2−)]: CHEBI:58885; formula C15H22N2O17P2, charge -2; SMILES O=c1ccn([C@@H]2O[C@H](COP(=O)([O-])OP(=O)([O-])O[C@H]3O[C@H](CO)[C@@H](O)[C@H](O)[C@H]3O)[C@@H](O)[C@H]2O)c(=O)[nH]1
Right side:
- 17alpha-sitoindoside IX [17α-sitoindoside IX]: CHEBI:193029; formula C34H48O12, charge 0; SMILES CC1=C(CO[C@@H]2O[C@H](CO)[C@@H](O)[C@H](O)[C@H]2O)C(=O)O[C@@H]([C@@H](C)[C@@]2(O)CC[C@H]3[C@@H]4C[C@H]5O[C@]56[C@@H](O)C=CC(=O)[C@]6(C)[C@H]4CC[C@@]32C)C1
- UDP [UDP(3−)]: CHEBI:58223; formula C9H11N2O12P2, charge -3; SMILES O=c1ccn([C@@H]2O[C@H](COP(=O)([O-])OP(=O)([O-])[O-])[C@@H](O)[C@H]2O)c(=O)[nH]1
- H(+) [hydron]: CHEBI:15378; formula H, charge 1; SMILES [H+]
Reaction SMILES (left to right): [H][C@@]12C[C@H]3O[C@]34[C@@H](O)C=CC(=O)[C@]4(C)[C@@]1([H])CC[C@@]1(C)[C@@]2([H])CC[C@]1(O)[C@H](C)[C@@]1([H])CC(C)=C(CO)C(=O)O1.O=C1C=CN([C@@H]2O[C@H](COP(=O)([O-])OP(=O)([O-])O[C@H]3O[C@H](CO)[C@@H](O)[C@H](O)[C@H]3O)[C@@H](O)[C@H]2O)C(=O)N1>>[H][C@@]12C[C@H]3O[C@]34[C@@H](O)C=CC(=O)[C@]4(C)[C@@]1([H])CC[C@@]1(C)[C@@]2([H])CC[C@]1(O)[C@H](C)[C@@]1([H])CC(C)=C(CO[C@@H]2O[C@H](CO)[C@@H](O)[C@H](O)[C@H]2O)C(=O)O1.O=C1C=CN([C@@H]2O[C@H](COP(=O)([O-])OP(=O)([O-])[O-])[C@@H](O)[C@H]2O)C(=O)N1.[H+]
Status: approved, chemically balanced.
Cross-references: MetaCyc RXN-22446
Specific form of: a 27-hydroxysterol + UDP-alpha-D-glucose = a sterol 27-beta-D-glucoside + UDP + H(+) (RHEA:73843)

Literature: PMID:17704015
